Reaction: N-(6-aminohexanoyl)-6-aminohexanoate (MNXM2137) = a nylon-6 linear oligomer (MNXM729279) + H2O (WATER)
Not balanced or not checked.
Compounds:
- N-(6-aminohexanoyl)-6-aminohexanoate (MNXM2137; chebi:58798), C12H24N2O3, charge 0, SMILES [NH3+]CCCCCC(=O)NCCCCCC(=O)[O-]
- a nylon-6 linear oligomer (MNXM729279; metacycM:CPD-3923), C24H43N3O5*, charge -1, SMILES [*]CCCCCC(=O)NCCCCCC(=O)NCCCCCC(=O)NCCCCCC(=O)[O-]
- H2O (WATER; mnx:WATER), H2O, charge 0, SMILES [H]O[H]

The same reaction in each source database:
- ModelSEED: H2O + 6-aminohexanoate oligomer = N-(6-Aminohexanoyl)-6-aminohexanoate

Names: RXN-3963.c; 6-aminohexanoate-oligomer endohydrolase; 6-aminohexanoate-oligomer exohydrolase
EC numbers: 3.5.1.117 (6-aminohexanoate-oligomer endohydrolase); 3.5.1.46 (6-aminohexanoate-oligomer exohydrolase)
Source identifiers: ModelSEED rxn23884
MetaNetX MNXR176788
